ATR (ATR checkpoint kinase)
Homo sapiens, iPTMnet

Substrates (phosphorylation sites) (56):
- EXO1 (exonuclease 1): S714 (UniProt); PMID 18048416
- ATRIP (ATR interacting protein): S68 (HPRD); S72 (HPRD); S68 (neXtProt); S72 (neXtProt); S68 (SIGNOR); S72 (SIGNOR); PMID 15451423
- MCM2 (minichromosome maintenance complex component 2): S108 (neXtProt); S108 (SIGNOR); S108 (UniProt); PMID 15210935
- SMARCC2 (SWI/SNF related BAF chromatin remodeling complex subunit C2): S969 (neXtProt); PMID 19525936
- CDC25C (cell division cycle 25C): S216 (RLIMS-P); PMID 28264028
- ARHGEF1 (Rho guanine nucleotide exchange factor 1): S866 (neXtProt); PMID 10608806
- SON (SON DNA and RNA binding protein): S1216 (neXtProt); PMID 10608806
- NBN (nibrin): S343 (neXtProt); S343 (SIGNOR); PMID 17526493
- AP3B1 (adaptor related protein complex 3 subunit beta 1): S1092 (neXtProt); PMID 10608806
- RAD17 (RAD17 checkpoint clamp loader component): S646 (HPRD); S656 (HPRD); S635 (HPRD); S645 (HPRD); S470 (HPRD); S480 (HPRD); S549 (HPRD); S559 (HPRD); S646 (neXtProt); S656 (neXtProt); S646 (SIGNOR); S656 (SIGNOR); S646 (UniProt); S656 (UniProt); PMID 10608806, 11418864, 11687627
- WRN (WRN RecQ like helicase): S1141 (neXtProt); S1292 (neXtProt); PMID 10608806
- KMT2A (lysine methyltransferase 2A): S516 (neXtProt); S516 (SIGNOR); PMID 20818375, 4709074
- H2AX (H2A.X variant histone): S140 (UniProt); PMID 10477747
- NPM1 (nucleophosmin 1): S125 (neXtProt); PMID 15082766
- CREB1 (cAMP responsive element binding protein 1): S107 (SIGNOR); PMID 15073328
- RPA2 (replication protein A2): S33 (neXtProt); S52 (neXtProt); T21 (neXtProt); S23 (RLIMS-P); S29 (RLIMS-P); S33 (SIGNOR); PMID 17035231, 10608806, 26271993, 19843584
- PPP2R3A (protein phosphatase 2 regulatory subunit B''alpha): S61 (neXtProt); PMID 10608806
- ESPL1 (extra spindle pole bodies like 1, separase): S1615 (neXtProt); PMID 10608806
- WDHD1 (WD repeat and HMG-box DNA binding protein 1): T826 (RLIMS-P); T826 (SIGNOR); PMID 26082189
- POLD1 (DNA polymerase delta 1, catalytic subunit): S717 (neXtProt); PMID 10608806
- E2F1 (E2F transcription factor 1): S31 (HPRD); S31 (neXtProt); PMID 11459832
- BID (BH3 interacting domain death agonist): S78 (neXtProt); PMID 16122426
- DBF4 (DBF4-CDC7 kinase regulatory subunit): S502 (neXtProt); S539 (neXtProt); T449 (neXtProt); S502 (SIGNOR); S539 (SIGNOR); T449 (SIGNOR); PMID 22123827
- XPA (XPA, DNA damage recognition and repair factor): S173 (HPRD); S196 (HPRD); S173 (SIGNOR); S196 (SIGNOR); PMID 16540648, 23178497, 30327428
- AP1B1 (adaptor related protein complex 1 subunit beta 1): S936 (neXtProt); PMID 10608806
- BLM (BLM RecQ like helicase): T122 (neXtProt); T99 (neXtProt); PMID 14729972
- TP53 (tumor protein p53): S15 (HPRD); S20 (HPRD); S37 (HPRD); T18 (HPRD); S37 (neXtProt); S15 (RLIMS-P); S15 (SIGNOR); PMID 10673501, 11551930, 11709713, 15159397, 16293623, 9765199, 10747897, 10951572, 11883897, 10608806, 9925639, 10597277 and 3 more
- LIG4 (DNA ligase 4): S199 (neXtProt); PMID 10608806
- BRCA2 (BRCA2 DNA repair associated): S2156 (neXtProt); PMID 10608806
- KAT7 (lysine acetyltransferase 7): S50 (UniProt); S53 (UniProt); PMID 18669648, 26572825
- RASSF1 (Ras association domain family member 1): S61 (neXtProt); PMID 10608806
- CHEK2 (checkpoint kinase 2): S19 (HPRD); S28 (HPRD); S33 (HPRD); S35 (HPRD); S50 (HPRD); T26 (HPRD); T68 (SIGNOR); PMID 10973490, 12024051, 12493754
- TBL2 (transducin beta like 2): T433 (UniProt); PMID 17525332
- SMC1A (structural maintenance of chromosomes 1A): S966 (UniProt); PMID 11877377
- CHEK1 (checkpoint kinase 1): S317 (HPRD); S345 (HPRD); S317 (neXtProt); S345 (neXtProt); S317 (RLIMS-P); S317 (SIGNOR); S345 (SIGNOR); S317 (UniProt); S345 (UniProt); PMID 11252893, 11390642, 15665856, 18669648, 18691976, 10859164, 18723495, 15775976
- ATR (ATR checkpoint kinase): S1333 (neXtProt); T1989 (neXtProt); T1989 (UniProt); PMID 10608806, 21777809, 18691976
- MDM2 (MDM2 proto-oncogene): S407 (neXtProt); S407 (SIGNOR); PMID 14654783
- CEP164 (centrosomal protein 164): S186 (UniProt); PMID 18283122
- EIF4EBP1 (eukaryotic translation initiation factor 4E binding protein 1): S94 (neXtProt); PMID 10608806
- E4F1 (E4F transcription factor 1): S356 (neXtProt); PMID 10608806
- CCAR2 (cell cycle and apoptosis regulator 2): T454 (SIGNOR); T454 (UniProt); PMID 22735644
- TRIM28 (tripartite motif containing 28): S824 (UniProt); PMID 16862143
- RAD50 (RAD50 double strand break repair protein): S635 (RLIMS-P); PMID 24694934
- ATM (ATM serine/threonine kinase): S2761 (neXtProt); S440 (neXtProt); S1981 (SIGNOR); PMID 10608806, 17124492
- POLH (DNA polymerase eta): S601 (neXtProt); S601 (SIGNOR); PMID 21242293
- RBBP8 (RB binding protein 8, endonuclease): T859 (neXtProt); T859 (SIGNOR); PMID 23273981
- MRE11 (MRE11 double strand break repair nuclease): S264 (neXtProt); S382 (neXtProt); S531 (neXtProt); PMID 10608806
- RFWD3 (ring finger and WD repeat domain 3): S46 (UniProt); S63 (UniProt); PMID 20173098
- XRCC3 (X-ray repair cross complementing 3): S225 (neXtProt); S225 (SIGNOR); PMID 23438602
- SIAH1 (siah E3 ubiquitin protein ligase 1): S19 (neXtProt); S19 (UniProt); PMID 18536714
- PRKDC (protein kinase, DNA-activated, catalytic subunit): T2609 (SIGNOR); PMID 16908529
- MCC (MCC regulator of Wnt signaling pathway): S118 (SIGNOR); S120 (SIGNOR); PMID 21779472
- BRCA1 (BRCA1 DNA repair associated): S1143 (HPRD); S1280 (HPRD); S1387 (HPRD); S1423 (HPRD); S1457 (HPRD); S1524 (HPRD); T1394 (HPRD); S320 (HPRD); S353 (HPRD); T291 (HPRD); S1096 (HPRD); S1233 (HPRD); S1376 (HPRD); S1410 (HPRD); T1347 (HPRD); S1143 (neXtProt); S1280 (neXtProt); S1298 (neXtProt); S1387 (neXtProt); S1423 (neXtProt); S1457 (neXtProt); S1466 (neXtProt); S1143 (SIGNOR); S1280 (SIGNOR); S1387 (SIGNOR); S1423 (SIGNOR); S1457 (SIGNOR); T1394 (SIGNOR); S1143 (UniProt); S1280 (UniProt); S1387 (UniProt); S1423 (UniProt); S1457 (UniProt); T1394 (UniProt); PMID 11114888, 11278964, 15159397, 20068231, 10608806
- FANCD2 (FA complementation group D2): S717 (neXtProt); T691 (neXtProt); S717 (SIGNOR); T691 (SIGNOR); PMID 16943440
- SMARCAL1 (SNF2 related chromatin remodeling annealing helicase 1): S652 (SIGNOR); PMID 23873943
- FANCA (FA complementation group A): S1449 (neXtProt); S1449 (SIGNOR); PMID 19109555
